# Argininosuccinate lyase (gene ARGH, UniProt Q2GFQ7, HMDBP12560); also called ASAL, Arginosuccinase

Organism: Ehrlichia chaffeensis str. Arkansas
EC: 4.3.2.1
Domains: Lyase_1 (PF00206), ASL_C2 (PF14698)

## Reactions
reaction R01086 (experimental data)

## Pathways
Alanine, aspartate and glutamate metabolism (map00250); Arginine biosynthesis (map00220); Biosynthesis of amino acids (map01230); Biosynthesis of secondary metabolites (map01110); L-arginine biosynthesis

## Associated metabolites
Carbamoyl

## Gene Ontology
Biological process: arginine biosynthetic process via ornithine
Cellular component: cytoplasm
Molecular function: argininosuccinate lyase activity

## References
PMID 16482227